H2BC20P (histone cluster 2, H2bc)
Signalling relations curated in SPIKE. Organism: Homo sapiens.

- Member of: H2B (family)